# 3-O-alpha-D-Glucopyranosyl-L-rhamnopyranose
KEGG compound C20354
Also called: 3-O-alpha-D-Glucosyl-L-rhamnose

## Properties
Formula: C12H22O10
Exact mass: 326.1213
Mol weight: 326.30

## Reactions
3-O-alpha-D-Glucopyranosyl-L-rhamnopyranose + Orthophosphate <=> L-Rhamnose + beta-D-Glucose 1-phosphate (R10098, EC 2.4.1.282)

## Cross-references
PubChem: 163312092
